Type: complex
Organism: Homo sapiens

Targets:
1. [this complex] increases the expression of VEGFA by transcriptional regulation. PMID 18094043

Regulator: MYOD/E12E47
Identifier: SIGNOR-C127
Members: MYOD1, TCF3